Possible circuit level mechanisms for expression of extinction versus context-induced reinstatement
Medial Dorsal Hypothalamus Mediates the Inhibition of Reward Seeking after Extinction. Nathan J. Marchant, et al. J Neurosci. 2010 Oct 20;30(42):14102-14115. PMC6634760, F9

Possible circuit level mechanisms for expression of extinction versus context-induced reinstatement. When rats are tested in the extinction context, alcoholic beer seeking is inhibited but when tested in the training context, alcoholic beer seeking is reinstated. Extinction expression is associated with activated projections from ilPFC to MDH. Activation of this pathway is proposed to inhibit alcoholic beer seeking via two pathways. First, prodynorphin projections from MDH to PVT are recruited during test in the extinction context, and signaling via PVT KORs may reduce glutamatergic PVT output to plPFC, BLA, and accumbens shell (Shell). Second, projections from shell to LH are also recruited when rats are returned to the extinction context (). MDH may also modulate shell via direct projections as indicated; however, the functional significance of this pathway remains to be shown.
